Candidate Homo sapiens genes, from OCR of the figure and alias matching: NPPA, PLCG1, PLCD4, EGF, EGFR, RGS16, GNAL, SHE, NR0B2, PLCG2, WDTC1, PIK3CB, RASA1, SOS2, PIK3CA, PITX2, SHC2, CNGB1, SHC3, PIK3R6, SHC1, PIK3R4, PLCB4, PLCZ1, SHC4, GRB2, PLCB1, NRAS, PLCB2, GNAS, PLCD1, PIK3R5, HRAS, PLCB3, SOS1, PIK3CG, PLCE1, KRAS, PLCD3, PIK3CD, PIK3R3

Caption: The temporal dynamics of signalling networks is described by ordinary differential equations, which are known as chemical kinetics equations and are derived similarly to the Michaelis-Menten equation, familiar to any biologist. The derivation begins with listing all chemical transformations thereby providing a kinetic scheme of a pathway. , part A shows a simplified scheme of the signalling routes emanating from the epidermal growth factor receptor (EGFR), including the Shc, Grb2-SOS, GAP and phospholipase C-γ (PLCγ) signalling branches, and the RasGDP/RasGTP circuit (phosphorylated proteins are indicated by added “P” after protein name, R is EGFR, molecules within complexes are abbreviated, and the designations are given in Supplementary Table S2). The scheme is translated into differential equations, one for each time-dependent molecular species. The rate of the concentration change is the sum of the reaction rates producing a given species minus the sum of consuming rates. Numerical integration (simulations) gives the time-course of the concentrations (see , parts B and C where EGF-induced responses were simulated using the scheme shown in part A,).
Paper: CELL SIGNALLING DYNAMICS IN TIME AND SPACE. Boris N. Kholodenko. Nat Rev Mol Cell Biol. ;7(3):165-176. PMC1679905, Figure Box 1
Pathway figure: Signalling routes emanating from the epidermal growth factor receptor (EGFR)
